A KEGG ortholog group

## Functional classification
* KEGG Orthology (KO) > Brite Hierarchies > Protein families: signaling and cellular processes > Cilium and associated proteins
* KEGG Orthology (KO) > Brite Hierarchies > Protein families: signaling and cellular processes > Cytoskeleton proteins
* Cilium and associated proteins > Primary cilia and associated proteins > Tubulin polyglutamylase and associated proteins
* Cytoskeleton proteins > Eukaryotic cytoskeleton proteins > Microtubules > Tubulin-binding proteins > Tubulin modification proteins > Tubulin polyglutamylases

The ortholog described above: tubulin polyglutamylase TTLL11
KEGG ortholog K16604
Symbol: TTLL11
EC: 6.3.2.-

## Genes in model organisms
* Homo sapiens (human): TTLL11
* Mus musculus (house mouse): Ttll11
* Caenorhabditis elegans (nematode): ttll-11
* Rattus norvegicus (rat): Ttll11
* Danio rerio (zebrafish): 100002237, ttll11

## Cross-references
* GO: 0070740

## References
* Janke C et al. Tubulin polyglutamylase enzymes are members of the TTL domain protein family. Science 308:1758-62 (2005) doi:10.1126/science.1113010
* van Dijk J et al. A targeted multienzyme mechanism for selective microtubule polyglutamylation. Mol Cell 26:437-48 (2007) doi:10.1016/j.molcel.2007.04.012
